Pathway figure: The phenylpropanoid pathway for the biosynthesis of anthocyanin and three monoligols
Paper: Adaptation of Arabidopsis to nitrogen limitation involves induction of anthocyanin synthesis which is controlled by the NLA gene. Mingsheng Peng, et al. J Exp Bot. 2008 Aug;59(11):2933-2944. PMC2504352, Fig. 1

Caption: The phenylpropanoid pathway for the biosynthesis of anthocyanin and three monoligols. ρ-Coumaroyl CoA is at the junction of the metabolic routes leading to anthocyanin synthesis or to lignin production. Enzymes in each step: PAL, phenylalanine ammonia lyase; C4H, cinnamic acid 4-hydroxylase; 4CL, ρ-coumaroyl-CoA synthase; CHS, chalcone synthase; CHI, chalcone-flavanone isomerase; F3H, flavanone 3-hydroxylase; F3′H, flavanone 3′-hydroxylase; DRF, dihydroflavonol 4-reductase; ANS, anthocyanidin synthase; AGT, anthocyanin glycosyltransferase; HCT, hydroxycinnamoyl-CoA:skimimate/quinate hydroxycinnamoyltransferase; C3H, ρ-coumarate 3-hydroxylase; CCoAOMT, caffeoyl-CoA 3-O-methyltransferase; CCR, cinnamoyl-CoA reductase; F5H, ferulate 5-hydroxylase; COMT, caffeic acid O-methyltransferase; CAD, cinnamyl alcohol dehydrogenase.
